EC 2.4.2.4: thymidine phosphorylase (BRENDA) (part 8 of 13)
Reaction: thymidine + phosphate = thymine + 2-deoxy-alpha-D-ribose 1-phosphate
Purification in Homo sapiens: partial [Sugata 1986, Desgranges 1981, Miszczak-Zaborska 1997]; 98% purity [Finnis 1993]; separation of uridine phosphorylase and thymidine phosphorylase activities [Liu 1998]; homogeneity [Focher 2001]; ammonium sulfate fractionation [Kobayashi 2007]; chromatography [Nencka 2007]; Ni+-chelation-affinity chromatography [Tanikawa 2007]; recombinant wild-type and mutan enzymes from Escherichia coli strain BL21(DE3) by nickel affinity chromatography and gel filtration [Mitsiki 2009]; recombinant enzyme from Escherichia coli strain BL21(DE3) by calmodulin affinity chromatography, cleavage of the calmodulin binding protein tag by enterokinase, removal by chromatography on soybean trypsin inhibitor-sepharose [Birck 2009]; Q-Sepharose column chromatography and phenyl Sepharose column chromatography [Deves 2014]; native enzyme 5130fold from liver cytosol to apparent homogeneity by anion exchange and hydrophobic interaction chromatography, and dialysis, followed by hydroxyapatite chromatography [Oh 2018]
Application in Homo sapiens: medicine (tumor-associated macrophages that express thymidine phosphorylase may be a good target for chermotherapy of thymidine phosphorylase positive solid tumors) [Akiyama 2004]; medicine (thymidine phosphorylase activity might be useful in diagnostic characterization of ovarian cancer) [Miszczak-Zaborska 2004]; medicine (structural insight into the binding mode of the inhibitor to this important drug target forms the basis for designing novel inhibitors for use in anticancer therapy) [Norman 2004]; medicine (thymidine phosphorylase expression seems to be an important prognostic indicator in gastric cancer patients only when the enzyme is located in tumor cells) [Liakakos 2006]; medicine (expression of PD-ECGF/TP may play an important role in the progression of solid tumors, and inhibitors of thymidine phosphorylase and analogs of the degradation products of thymidine may suppress the growth of tumors by promoting apoptosis) [Jeung 2006]; medicine (mitochondrial neurogastrointestinal encephalomyopathy is an autosomal recessive disorder characterized by ptosis and progressive external ophthalmoplegia, peripheral neuropathy, severe gastrointestinal dysmotility, cachexia and leukoencephalopathy, morphologically abnormal mitochondria and defects of respiratory chain enzymes. Patients harbor depletion, multiple deletions, and point mutations of mitochondrial DNA. This disorder is caused by loss-offunction mutations in the gene encoding thymidine phosphorylase. In patients with mitochondrial neurogastrointestinal encephalomyopathy, thymidine phosphorylase activity is very low or absent resulting in dramatically elevated levels of plasma thymidine and deoxyuridine. It is hypothesized that the increased levels of thymidine and deoxyuridine cause mitochondrial nucleotide pool imbalances that, in turn, generate mtDNA alterations) [Hirano 2005]; medicine (because pancreatic cancer is sensitive to 5-fluorouracil, thymidine phosphorylase-activated oral drug capecitabine in tumoral and endothelial cells and tumor infiltrating thymidine phosphorylase-positive macrophages could increase the concentration of 5-fluorouracil at tumor site, thus resulting in an enhanced antitumor activity) [Passantino 2005]; medicine (thymidine phosphorylase activity in normal liver tissue adjacent to hepatocellular carcinoma is related to tumor occurrence and may predict postoperative tumor recurrence. Patients who have a high thymidine phosphorylase level in normal liver tissue have significantly earlier recurrence compared with patients who have a low thymidine phosphorylase level. Patients who have a low thymidine phosphorylase level in adjacent liver tissue have a 0.387fold higher risk of postoperative recurrence compared with patients who have a high TP level) [Ezaki 2005]
Application in Homo sapiens: medicine (thymidine phosphorylase expression is associated with response to capecitabine plus irinotecan in patients with metastatic colorectal cancer) [Meropol 2006]; medicine (important target enzyme for cancer chemotherapy) [Edwards 2006]; medicine (there is no tumour-selective depletion of thymidine and there does not appear to be any potential benefit of combining antibody-targeted thymidine phosphorylase with the thymidylate synthase inhibitor raltitrexed) [Oberemm 2005]; medicine (a high level of thymidine phosphorylase gene expression is significantly associated with favorable diagnosis of patients treated with 5-fluorouracil-based chemotherapy) [Ijuin 2007]; medicine (immunhistochemical evaluation of thymidine phosphorylase expression is a promising predictor of therapeutic benefit from docetaxel-modulated capecitabine for metastatic breast cancer) [Puglisi 2008]; medicine (low tumour expression level of thymidine phosphorylase is linked with improved outcome for colorectal cancer patients treated with 5-fluorouracil, low thymidine phosphorylase protein expression is predictive of good response to 5-fluorouracil chemotherapy) [Soong 2008]; medicine (thymidine phosphorylase expression in breast cancer can represent a biomarker of sensitivity to capecitabine treatment) [Andreetta 2008]; medicine (thymidine phosphorylase is a predictor of response to capecitabine-based chemotherapy in gastric cancer patients) [Koizumi 2008]; medicine (the ThdPase expression in tumors may be a predictive marker for the effectiveness in response to chemotherapy with irinotecan and 5'-deoxy-5-fluoridine) [Ogata 2007]; medicine (thymidine phosphorylase expression correlates well with tumor grade, metastasis and shorter patient survival in colorectal, pancreatic, renal, ovarian, cervical, bladder and non-small cell lung cancer, loss of function mutants of thymidine phosphorylase case the disease mitochondrial neurogastrointestinal encephalomyopathy) [Liekens 2007]; medicine (thymidine phosphorylase is a predictive biomarker in breast cancer) [Layman 2007]; medicine (thymidine phosphorylase is an independent prognostic and therapeutic marker for nasopharyngeal carcinoma) [Chen 2008]; medicine (thymidine phosphorylase is associated with tumor angiogenesis) [Stoebner 2008]; medicine (dThdPase plays an important role in tumor angiogenesis in ductal adenocarcinoma of the pancreas) [Jinfeng 2007]; medicine (thymidine phosphorylase expression at the invasive front of tumor may be an important prognostic factor for T3 rectal cancer) [Hayashi 2008]
Application in Homo sapiens: medicine (thymidine phosphorylase serum levels reflect the prognosis of patients with colorectal cancer, particularly the risk of liver metastasis) [Haraguchi 2008]; medicine (thymidine phosphorylase enzymatic activity may be associated with lymph node metastasis) [Kobayashi 2007]; medicine (the thymidine phosphorylase/dihydropyrimidine dehydrogenase ratio may be useful as prognostic factor in patients with pancreatic cancer) [Miyake 2007]; medicine (thymidine phosphorylase plays a role in oropharyngeal tumourigenesis and 5-fluorouracil activation in the adjuvant setting of oropharyngeal squamous cell carcinoma patients) [Ranieri 2007]; medicine thymidine phosphorylase expression in cancer-infiltrating inflammatory cells can affect lymph node metastasis and patients' survival in gastric cancer [Jang 2007]; medicine (thymidine phosphorylase is a predictive factor of therapeutic efficacy of capecitabine chemotherapy for breast cancer) [Honda 2008]; medicine (thymidine phosphorylase may be involved in up-regulating P-selectin expression in breast cancer cells, tumor cell thymidine phosphorylase correlates with tumor cell P-selectin but not with endothelial cell P-selectin in vascular endothelial cells) [Gunningham 2007]; medicine (thymidine phosphorylase delivers information about endometrial cancer progression) [Mazurek 2008]; medicine (in gastric cancer, thymidine phosphorylase expression of the cancer cells, not stromal cells may play an important role in tumor growth by microvessel formation) [Han 2007]; medicine (gliostatin and vascular endothelial growth factor have synergistic effects on angiogenesis in rheumatoid synovitis) [Tanikawa 2007]; medicine (there is no significant association between the occurrence of palmar-plantar erythrodysesthesia after capecitabine treatment and higher tumor thymidine phosphorylase levels) [Saif 2007b]; medicine (expression of thymidine phosphorylase mRNA is a useful predictive parameter for the survival of postoperative gastric cancer patients after 5-fluorouracilbased adjuvant chemotherapy) [Hua 2007]; medicine (use of thymidine phosphorylase inhibitors might offer a promising strategy for cancer treatment) [Bronckaers 2009a]; medicine (thymidine phosphorylase is a promising target for the treatment of vascular obstructive diseases, effect on cancer cells, detailed overview) [Bronckaers 2009b]; analysis (methods to measure thymidine and deoxyuridine concentrations and thymidine phosphorylase activity in biological samples. Thymidine phosphorylase activity can be measured by an endpoint determination of the thymine formed after 1 h incubation of the buffy coat homogenate in the presence of a large excess of its substrate thymidine, either spectrophotometrically or by HPLC-UV. The protocols allow the detection of thymidine phosphorylase dysfunction in patients with mitochondrial neurogastrointestinal encephalomyopathy, MNGIE) [Marti 2012]
Application in Homo sapiens: medicine (methods to measure thymidine and deoxyuridine concentrations and thymidine phosphorylase activity in biological samples. Thymidine phosphorylase activity can be measured by an endpoint determination of the thymine formed after 1 h incubation of the buffy coat homogenate in the presence of a large excess of its substrate thymidine, either spectrophotometrically or by HPLC-UV. The protocols allow the detection of thymidine phosphorylase dysfunction in patients with mitochondrial neurogastrointestinal encephalomyopathy, MNGIE) [Marti 2012]; medicine (thymidine phosphorylase is identified as a prime target for developing anticancer therapies) [Bera 2016]; medicine (thymidine phosphorylase is involved regulation of intra- or extracellular thymidine concentration, angiogenesis, cancer chemotherapy, radiotherapy, as well as tumor imaging) [Oh 2018]; medicine (plasma enzyme level is correlated with the COVID-19 associated thrombotic event, inflammation, and organ damage. Plasma enzyme is also positively correlated with COVID-19 patients who have respiratory symptoms. Targeting the enzyme with tipiracil is an effective medicine for COVID-19) [Li 2021]
Names used in Homo sapiens: gliostatin [Akiyama 2004, El Omari 2006, Liekens 2007, Nencka 2007, Tanikawa 2007, Bronckaers 2009b, Chen 2009, Bera 2013, Deves 2014]; PD-ECGF [Akiyama 2004, El Omari 2006, Liekens 2007, Pomeisl 2008a, Stoebner 2008, Jinfeng 2007, Miyake 2007, Jang 2007, Nencka 2007, Gunningham 2007, Mazurek 2008, Panova 2008a, Pomeisl 2007, Bijnsdorp 2008, Han 2007, Tanikawa 2007, Miszczak-Zaborska 2008, Bronckaers 2009b, Chen 2009, Bera 2013, Deves 2014]; HTP [Norman 2004, Tozer 2019, de Moura Sperotto 2019]; platelet-derived endothelial cell growth factor [Norman 2004, El Omari 2006, Puglisi 2007, Liekens 2007, Stoebner 2008, Jinfeng 2007, Miyake 2007, Jang 2007, Nencka 2007, Gunningham 2007, Panova 2008a, Pomeisl 2007, Bijnsdorp 2008, Han 2007, Tanikawa 2007, Miszczak-Zaborska 2008, Bronckaers 2009b, Chen 2009]; thymidine phosphorylase [Ma 2004, Fujimoto 2007]; dthdpase [Zhang 2004, Jinfeng 2007]; angiogenic factor platelet-derived endothelial cell growth factor/thymidine phosphorylase [Jeung 2006]; PD-ECGF/TP [Jeung 2006, Miszczak-Zaborska 2008]; Tpase [Liekens 2006]; ThdPase [Ogata 2007, Sakurai 2008]; platelet-derived endotherial cell growth factor [Pomeisl 2008a]; PDECGF [Ranieri 2007, Mitsiki 2009]; platelet derived-endothelial cell growth factor [Ranieri 2007, Bera 2013, Deves 2014]; thymidine Pi deoxyribosyltransferase [Ranieri 2007]; platelet derived endothelial cell grwoth factor [Mazurek 2008]; GLS [Tanikawa 2007]; pynpase [Fujimoto 2007]; pyrimidine nucleoside phosphorylase [Fujimoto 2007]; the enzyme belongs to the pyrimidine nucleoside phosphorylase family [Mitsiki 2009]; platelet derived endothelial cell growth factor [Mitsiki 2009]; platelet-derived endothelial cell growth factor/thymidine phosphorylase [Miszczak-Zaborska 2008]; TYMP [Deves 2014, Li 2021]

References:
[Sugata 1986] Sugata, S.; Kono, A.; Hara, Y.; Karube, Y.; Matsushima, Y. Partial purification of a thymidine phosphorylase from human gastric cancer (1986), Chem. Pharm. Bull., 34, 1219-1222.
[Desgranges 1981] Desgranges, C.; Razaka, G.; Rabaud, M.; Bricaud, H. Catabolism of thymidine in human blood platelets: purification and properties of thymidine phosphorylase (1981), Biochim. Biophys. Acta, 654, 211-218.
[Finnis 1993] Finnis, C.; Dodsworth, N.; Pollitt, C.E.; Carr, G.; Sleep, D. Thymidine phosphorylase activity of platelet-derived endothelial cell growth factor is responsible for endothelial cell mitogenicity (1993), Eur. J. Biochem., 212, 201-210.
[Liu 1998] Liu, M.; Cao, D.; Russell, R.; Handschumacher, R.E.; Pizzorno, G. Expression, characterization, and detection of human uridine phosphorylase and identification of variant uridine phosphorolytic activity in selected human tumors (1998), Cancer Res., 58, 5418-5424.
[Miszczak-Zaborska 1997] Miszczak-Zaborska, E.; Wozniak, K. The activity of thymidine phosphorylase obtained from human uterine leiomyomas and studied in the presence of pyrimidine derivatives (1997), Z. Naturforsch. c, 52, 670-675.
[Focher 2001] Focher, F.; Spadari, S. Thymidine phosphorylase: a two-face janus in anticancer chemotherapy (2001), Curr. Cancer Drug Targets, 1, 141-153.
[Akiyama 2004] Akiyama, S.; Furukawa, T.; Sumizawa, T.; Takebayashi, Y.; Nakajima, Y.; Shimaoka, S.; Haraguchi, M. The role of thymidine phosphorylase, an angiogenic enzyme, in tumor progression (2004), Cancer Sci., 95, 851-857.
[Miszczak-Zaborska 2004] Miszczak-Zaborska, E.; Wojcik-Krowiranda, K.; Kubiak, R.; Bienkiewicz, A.; Bartkowiak, J. The activity of thymidine phosphorylase as a new ovarian tumor marker (2004), Gynecol. Oncol., 94, 86-92.
[Norman 2004] Norman, R.A.; Barry, S.T.; Bate, M.; Breed, J.; Colls, J.G.; Ernill, R.J.; Luke, R.W.; Minshull, C.A.; McAlister, M.S.; McCall, E.J.; McMiken, H.H.; Paterson, D.S.; Timms, D.; Tucker, J.A.; Pauptit, R.A. Crystal structure of human thymidine phosphorylase in complex with a small molecule inhibitor (2004), Structure, 12, 75-84.
[Ma 2004] Ma, T.; Zhu, Z.G.; Ji, Y.B.; Zhang, Y.; Yu, Y.Y.; Liu, B.Y.; Yin, H.R.; Lin, Y.Z. Correlation of thymidylate synthase, thymidine phosphorylase and dihydropyrimidine dehydrogenase with sensitivity of gastrointestinal cancer cells to 5-fluorouracil and 5-fluoro-2'-deoxyuridine (2004), World J. Gastroenterol., 10, 172-176.
[Zhang 2004] Zhang, J.M.; Mizoi, T.; Shiiba, K.; Sasaki, I.; Matsuno, S. Expression of thymidine phosphorylase by macrophages in colorectal cancer tissues (2004), World J. Gastroenterol., 10, 545-549.
[Liakakos 2006] Liakakos, T.; Troupis, T.; Ghiconti, I.; Triantafyllidis, S.; Macheras, A.; Karatzas, G.; Pavlakis, K. Immunohistochemical localization of thymidine phosphorylase in gastric cancer: is there a role of the differential expression in tumor cells and associated stromal cells? (2006), Anticancer Res., 26, 3899-3904.
[El Omari 2006] El Omari, K.; Bronckaers, A.; Liekens, S.; Perez-Perez, M.J.; Balzarini, J.; Stammers, D.K. Structural basis for non-competitive product inhibition in human thymidine phosphorylase: implications for drug design (2006), Biochem. J., 399, 199-204.
[Jeung 2006] Jeung, H.C.; Che, X.F.; Haraguchi, M.; Zhao, H.Y.; Furukawa, T.; Gotanda, T.; Zheng, C.L.; Tsuneyoshi, K.; Sumizawa, T.; Roh, J.K.; Akiyama, S. Protection against DNA damage-induced apoptosis by the angiogenic factor thymidine phosphorylase (2006), FEBS Lett., 580, 1294-1302.
[Hirano 2005] Hirano, M.; Lagier-Tourenne, C.; Valentino, M.L.; Marti, R.; Nishigaki, Y. Thymidine phosphorylase mutations cause instability of mitochondrial DNA (2005), Gene, 354, 152-156.
[Passantino 2005] Passantino, L.; Patruno, R.; Valerio, P.; Penna, A.; Mazzone, F.; Zito, A.F.; Catalano, V.; Pellecchia, A.; Jirillo, E.; Ranieri, G. Thymidine phosphorylase profiles in nonmalignant and malignant pancreatic tissue. Potential therapeutic role of capecitabine on tumoral and endothelial cells and tumor-infiltrating macrophages (2005), Immunopharmacol. Immunotoxicol., 27, 95-107.
[Ezaki 2005] Ezaki, T.; Ikegami, T.; Maeda, T.; Yamada, T.; Ishida, T.; Hashizume, M.; Maehara, Y. Prognostic value of thymidine phosphorylase activity in liver tissue adjacent to hepatocellular carcinoma (2005), Int. J. Clin. Oncol., 10, 171-176.
[Meropol 2006] Meropol, N.J.; Gold, P.J.; Diasio, R.B.; Andria, M.; Dhami, M.; Godfrey, T.; Kovatich, A.J.; Lund, K.A.; Mitchell, E.; Schwarting, R. Thymidine phosphorylase expression is associated with response to capecitabine plus irinotecan in patients with metastatic colorectal cancer (2006), J. Clin. Oncol., 24, 4069-4077.
[Edwards 2006] Edwards, P.N. A kinetic, modeling and mechanistic re-analysis of thymidine phosphorylase and some related enzymes (2006), J. Enzyme Inhib. Med. Chem., 21, 483-499.
[Liekens 2006] Liekens, S.; Balzarini, J.; Hernandez, A.I.; De Clercq, E.; Priego, E.M.; Camarasa, M.J.; Perez-Perez, M.J. Thymidine phosphorylase is noncompetitively inhibited by 5-O-trityl-inosine (KIN59) and related compounds (2006), Nucleosides Nucleotides Nucleic Acids, 25, 975-980.
[Oberemm 2005] Oberemm, A.; Meckert, C.; Brandenburger, L.; Herzig, A.; Lindner, Y.; Kalenberg, K.; Krause, E.; Ittrich, C.; Kopp-Schneider, A.; Stahlmann, R.; Richter-Reichhelm, H.; Gundert-Remy, U. Differential signatures of protein expression in marmoset liver and thymus induced by single-dose TCDD treatment (2005), Toxicology, 206, 33-48.
[Ijuin 2007] Ijuin, T.; Nibu, K.; Doi, K.; Inoue, H.; Saitoh, M.; Ohtsuki, N.; Makino, K.; Amatsu, M. Thymidine phosphorylase mRNA level predicts survival of patients with advanced oropharyngeal cancer (2007), Acta Otolaryngol., 127, 305-311.
[Puglisi 2008] Puglisi, F.; Cardellino, G.G.; Crivellari, D.; Di Loreto, C.; Magri, M.D.; Minisini, A.M.; Mansutti, M.; Andreetta, C.; Russo, S.; Lombardi, D.; Perin, T.; Damante, G.; Veronesi, A. Thymidine phosphorylase expression is associated with time to progression in patients receiving low-dose, docetaxel-modulated capecitabine for metastatic breast cancer (2008), Ann. Oncol., 19, 1541-1546.
[Soong 2008] Soong, R.; Shah, N.; Salto-Tellez, M.; Tai, B.C.; Soo, R.A.; Han, H.C.; Ng, S.S.; Tan, W.L.; Zeps, N.; Joseph, D.; Diasio, R.B.; Iacopetta, B. Prognostic significance of thymidylate synthase, dihydropyrimidine dehydrogenase and thymidine phosphorylase protein expression in colorectal cancer patients treated with or without 5-fluorouracil-based chemotherapy (2008), Ann. Oncol., 19, 915-919.
[Andreetta 2008] Andreetta, C.; Puppin, C.; Minisini, A.; Valent, F.; Pegolo, E.; Damante, G.; Di Loreto, C.; Pizzolitto, S.; Pandolfi, M.; Fasola, G.; Piga, A.; Puglisi, F. Thymidine phosphorylase expression and benefit from capecitabine in patients with advanced breast cancer (2008), Ann. Oncol., 20, 265-271.
[Puglisi 2007] Puglisi, F.; Andreetta, C.; Valent, F.; Minisini, A.M.; Rijavec, E.; Russo, S.; Mansutti, M.; Cardellino, G.; Pizzolitto, S.; Di Loreto, C. Anthracyclines and taxanes induce the upregulation of thymidine phosphorylase in breast cancer cells (2007), Anticancer Drugs, 18, 883-888.
[Koizumi 2008] Koizumi, W.; Okayasu, I.; Hyodo, I.; Sakamoto, J.; Kojima, H.; Kojima, H. Prediction of the effect of capecitabine in gastric cancer by immunohistochemical staining of thymidine phosphorylase and dihydropyrimidine dehydrogenase (2008), Anticancer Drugs, 19, 819-824.
[Ogata 2007] Ogata, Y.; Sasatomi, T.; Mori, S.; Matono, K.; Ishibashi, N.; Akagi, Y.; Fukushima, T.; Murakami, H.; Ushijima, M.; Shirouzu, K. Significance of thymidine phosphorylase in metronomic chemotherapy using CPT-11 and doxifluridine for advanced colorectal carcinoma (2007), Anticancer Res., 27, 2605-2611.
[Sakurai 2008] Sakurai, Y.; Yoshida, I.; Kamoshida, S.; Inaba, K.; Isogaki, J.; Komori, Y.; Uyama, I.; Tsutsumi, Y. Changes of gene expression of thymidine phosphorylase, thymidylate synthase, dihydropyrimidine dehydrogenase after the administration of 5-deoxy-5-fluorouridine, paclitaxel and its combination in human gastric cancer xenografts (2008), Anticancer Res., 28, 1593-1602.
[Liekens 2007] Liekens, S.; Bronckaers, A.; Perez-Perez, M.J.; Balzarini, J. Targeting platelet-derived endothelial cell growth factor/thymidine phosphorylase for cancer therapy (2007), Biochem. Pharmacol., 74, 1555-1567.
[Pomeisl 2008a] Pomeisl, K.; Holy, A.; Votruba, I.; Pohl, R. Syntheses of N3-substituted thymine acyclic nucleoside phosphonates and a comparison of their inhibitory effect towards thymidine phosphorylase (2008), Bioorg. Med. Chem. Lett., 18, 1364-1367.
[Layman 2007] Layman, R.M.; Thomas, D.G.; Griffith, K.A.; Smerage, J.B.; Helvie, M.A.; Roubidoux, M.A.; Diehl, K.M.; Newman, L.A.; Sabel, M.S.; Hayman, J.A.; Pierce, L.J.; Hayes, D.F.; Schott, A.F. Neoadjuvant docetaxel and capecitabine and the use of thymidine phosphorylase as a predictive biomarker in breast cancer (2007), Clin. Cancer Res., 13, 4092-4097.
[Chen 2008] Chen, L.C.; Hsueh, C.; Tsang, N.M.; Liang, Y.; Chang, K.P.; Hao, S.P.; Yu, J.S.; Chang, Y.S. Heterogeneous ribonucleoprotein K and thymidine phosphorylase are independent prognostic and therapeutic markers for nasopharyngeal carcinoma (2008), Clin. Cancer Res., 14, 3807-3813.
[Stoebner 2008] Stoebner, P.E.; Le Gallic, L.; Berthe, M.L.; Boulle, N.; Lallemant, B.; Marque, M.; Gaspard, C.; Delfour, C.; Lavabre-Bertrand, T.; Martinez, J.; Meunier, L. Decreased expression of thymidine phosphorylase/platelet-derived endothelial cell growth factor in basal cell carcinomas (2008), Exp. Dermatol., 17, 908-915.
[Jinfeng 2007] Jinfeng, M.; Kimura, W.; Sakurai, F.; Moriya, T.; Mizutani, M.; Hirai, I. Prognostic role of angiogenesis and its correlations with thymidine phosphorylase and p53 expression in ductal adenocarcinoma of the pancreas (2007), Hepatogastroenterology, 54, 1635-1640.
[Hayashi 2008] Hayashi, T.; Kawahara, H.; Kobayashi, S.; Kashiwagi, H.; Hirai, K.; Yanaga, K. Importance of thymidine phosphorylase, dihydropyrimidine dehydrogenase and thymidylate synthase expression at the invasive front of T3 rectal cancer as prognostic factors (2008), Hepatogastroenterology, 55, 403-406.
[Haraguchi 2008] Haraguchi, M.; Komuta, K.; Ueda, T.; Akashi, A.; Minami, S.; Furui, J.; Kanematsu, T. Prognostic significance of the serum thymidine phosphorylase levels in venous blood drainage specimens in patients with colorectal cancer (2008), Hepatogastroenterology, 55, 418-421.
[Kobayashi 2007] Kobayashi, Y.; Wada, Y.; Ohara, T.; Okuda, Y.; Suzuki, N.; Hasegawa, K.; Kiguchi, K.; Ishizuka, B. Enzymatic activities of uridine and thymidine phosphorylase in normal and cancerous uterine cervical tissues (2007), Hum. Cell, 20, 107-110.
[Miyake 2007] Miyake, K.; Imura, S.; Yoshizumi, T.; Ikemoto, T.; Morine, Y.; Shimada, M. Role of thymidine phosphorylase and orotate phosphoribosyltransferase mRNA expression and its ratio to dihydropyrimidine dehydrogenase in the prognosis and clinicopathological features of patients with pancreatic cancer (2007), Int. J. Clin. Oncol., 12, 111-119.
[Ranieri 2007] Ranieri, G.; Grammatica, L.; Patruno, R.; Zito, A.F.; Valerio, P.; Iacobellis, S.; Gadaleta, C.; Gasparini, G.; Ribatti, D. A possible role of thymidine phosphorylase expression and 5-fluorouracil increased sensitivity in oropharyngeal cancer patients (2007), J. Cell. Mol. Med., 11, 362-368.
[Jang 2007] Jang, J.S.; Lee, W.S.; Lee, J.S.; Kim, H.W.; Ko, G.H.; Ha, W.S. The expression of thymidine phosphorylase in cancer-infiltrating inflammatory cells in stomach cancer (2007), J. Korean Med. Sci., 22, S109-S114.
[Nencka 2007] Nencka, R.; Votruba, I.; Hrebabecky, H.; Jansa, P.; Tloustova, E.; Horska, K.; Masojidkova, M.; Holy, A. Discovery of 5-substituted-6-chlorouracils as efficient inhibitors of human thymidine phosphorylase (2007), J. Med. Chem., 50, 6016-6023.
[Honda 2008] Honda, J.; Sasa, M.; Moriya, T.; Bando, Y.; Hirose, T.; Takahashi, M.; Nagao, T.; Tangoku, A. Thymidine phosphorylase and dihydropyrimidine dehydrogenase are predictive factors of therapeutic efficacy of capecitabine monotherapy for breast cancer-preliminary results (2008), J. Med. Invest., 55, 54-60.
[Gunningham 2007] Gunningham, S.P.; Currie, M.J.; Morrin, H.R.; Tan, E.Y.; Turley, H.; Dachs, G.U.; Watson, A.I.; Frampton, C.; Robinson, B.A.; Fox, S.B. The angiogenic factor thymidine phosphorylase up-regulates the cell adhesion molecule P-selectin in human vascular endothelial cells and is associated with P-selectin expression in breast cancers (2007), J. Pathol., 212, 335-344.
[Mazurek 2008] Mazurek, A.; Kuc, P.; Mazurek-Wadolkowska, E.; Laudanski, T. A role of thymidine phosphorylase and P53 tissue protein expression in biology of endometrial cancer (2008), Neoplasma, 55, 261-265.
[Panova 2008a] Panova, N.; Kosiova, I.; Petrova, M.; Vanek, V.; Liboska, R.; Kovackova, S.; Kocalka, P.; Kralikova, S.; Tocik, Z.; Pav, O.; Paces, O.; Rejman, D.; Rosenberg, I. Nucleoside phosphonic acids in thymidine phosphorylase inhibition: structure-activity relationship (2008), Nucleic Acids Symp. Ser., 52, 665-666.
[Pomeisl 2007] Pomeisl, K.; Votruba, I.; Holy, A.; Pohl, R. Syntheses of pyrimidine acyclic nucleoside phosphonates as potent inhibitors of thymidine phosphorylase (PD-ECGF) from SD-lymphoma (2007), Nucleosides Nucleotides Nucleic Acids, 26, 1025-1028.
[Bijnsdorp 2008] Bijnsdorp, I.V.; de Bruin, M.; Laan, A.C.; Fukushima, M.; Peters, G.J. The role of platelet-derived endothelial cell growth factor/thymidine phosphorylase in tumor behavior (2008), Nucleosides Nucleotides Nucleic Acids, 27, 681-691.
[Han 2007] Han, H.S.; Hwang, T.S. Angiogenesis in gastric cancer: importance of the thymidine phosphorylase expression of cancer cells as an angiogenic factor (2007), Oncol. Rep., 17, 61-65.
[Tanikawa 2007] Tanikawa, T.; Waguri-Nagaya, Y.; Kusabe, T.; Aoyama, M.; Asai, K.; Otsuka, T. Gliostatin/thymidine phosphorylase-regulated vascular endothelial growth-factor production in human fibroblast-like synoviocytes (2007), Rheumatol. Int., 27, 553-559.
[Saif 2007b] Saif, M.W.; Juneja, V.; Black, G.; Thronton, J.; Johnson, M.R.; Diasio, R.B. Palmar-plantar erythrodysesthesia in patients receiving capecitabine and intratumor thymidine phosphorylase and dihydropyrimidine dehydrogenase: is there a pharmacologic explanation? (2007), Support. Cancer Ther., 4, 211-218.
[Hua 2007] Hua, D.; Huang, Z.H.; Mao, Y.; Deng, J.Z. Thymidylate synthase and thymidine phosphorylase gene expression as predictive parameters for the efficacy of 5-fluorouracil-based adjuvant chemotherapy for gastric cancer (2007), World J. Gastroenterol., 13, 5030-5034.
[Fujimoto 2007] Fujimoto, K.; Matsumura, Y.; Tani, Y.; Ozono, S.; Hirao, Y.; Okajima, E. Tissue levels of pyrimidine nucleoside phosphorylase activity in human and rodent bladder cancer and normal bladder tissue (2007), Int. J. Urol., 14, 754-759.
[Mitsiki 2009] Mitsiki, E.; Papageorgiou, A.C.; Iyer, S.; Thiyagarajan, N.; Prior, S.H.; Sleep, D.; Finnis, C.; Acharya, K.R. Structures of native human thymidine phosphorylase and in complex with 5-iodouracil (2009), Biochem. Biophys. Res. Commun., 386, 666-670.
[Bronckaers 2009a] Bronckaers, A.; Aguado, L.; Negri, A.; Camarasa, M.J.; Balzarini, J.; Perez-Perez, M.J.; Gago, F.; Liekens, S. Identification of aspartic acid-203 in human thymidine phosphorylase as an important residue for both catalysis and non-competitive inhibition by the small molecule crystallization chaperone 5'-O-tritylinosine (KIN59) (2009), Biochem. Pharmacol., 78, 231-240.
[Birck 2009] Birck, M.; Clinch, K.; Gainsford, G.; Schramm, V.; Tyler, P. Syntheses of 5-chlorouracils/thymines with 1-[phosphono(methyl/difluoromethyl)]-1,2-unsaturated-moiety-substituted methyl groups at N(1) and human thymidine phosphorylase inhibitory activity (2009), Helv. Chim. Acta, 92, 823-838.
[Miszczak-Zaborska 2008] Miszczak-Zaborska, E.; Kubiak, R.; Bienkiewicz, A.; Bartkowiak, J. The cytosol activity of thymidine phosphorylase in endometrial cancer (2008), J. Exp. Clin. Cancer Res., 27, 64.
[Bronckaers 2009b] Bronckaers, A.; Gago, F.; Balzarini, J.; Liekens, S. The dual role of thymidine phosphorylase in cancer development and chemotherapy (2009), Med. Res. Rev., 29, 903-953.
[Chen 2009] Chen, L.C.; Liu, H.P.; Li, H.P.; Hsueh, C.; Yu, J.S.; Liang, C.L.; Chang, Y.S. Thymidine phosphorylase mRNA stability and protein levels are increased through ERK-mediated cytoplasmic accumulation of hnRNP K in nasopharyngeal carcinoma cells (2009), Oncogene, 28, 1904-1915.
[Marti 2012] Marti, R.; Lopez, L.C.; Hirano, M. Assessment of thymidine phosphorylase function: measurement of plasma thymidine (and deoxyuridine) and thymidine phosphorylase activity (2012), Methods Mol. Biol., 837, 121-133.
[Bera 2013] Bera, H.; Dolzhenko, A.V.; Sun, L.; Dutta Gupta, S.; Chui, W.K. Synthesis and in vitro evaluation of 1,2,4-triazolo[1,5-a][1,3,5]triazine derivatives as thymidine phosphorylase inhibitors (2013), Chem. Biol. Drug Des., 82, 351-360.
[Deves 2014] Deves, C.; Rostirolla, D.C.; Martinelli, L.K.; Bizarro, C.V.; Santos, D.S.; Basso, L.A. The kinetic mechanism of human thymidine phosphorylase - a molecular target for cancer drug development (2014), Mol. Biosyst., 10, 592-604.
[Tozer 2019] Tozer, T.; Heale, K.; Manto Chagas, C.; de Barros, A.L.B.; Alisaraie, L. Interdomain twists of human thymidine phosphorylase and its active-inactive conformations binding of 5-FU and its analogues to human thymidine phosphorylase versus dihydropyrimidine dehydrogenase (2019), Chem. Biol. Drug Des., 94, 1956-1972 .
[Bera 2016] Bera, H.; Chigurupati, S. Recent discovery of non-nucleobase thymidine phosphorylase inhibitors targeting cancer (2016), Eur. J. Med. Chem., 124, 992-1003 .
[de Moura Sperotto 2019] de Moura Sperotto, N.D.; Deves Roth, C.; Rodrigues-Junior, V.S.; Ev Neves, C.; Reisdorfer Paula, F.; da Silva Dadda, A.; Bergo, P.; Freitas de Freitas, T.; Souza Macchi, F.; Moura, S.; Duarte de Souza, A.P.; Campos, M.M.; Valim Bizarro, C.; Santos, D.S.; Basso, L.A.; Machado, P. Design of novel inhibitors of human thymidine phosphorylase synthesis, enzyme inhibition, in vitro toxicity, and impact on human glioblastoma cancer (2019), J. Med. Chem., 62, 1231-1245 .
[Oh 2018] Oh, T.; El Kouni, M.H. Distinct substrate specificity and physicochemical characterization of native human hepatic thymidine phosphorylase (2018), PLoS ONE, 13, e0202826 .
[Li 2021] Li, W.; Yue, H. Thymidine phosphorylase is increased in COVID-19 patients in an acuity-dependent manner (2021), Front. Med., 8, 653773.